MNXR110979: dCTP aminohydrolase (dUMP-forming)

Reaction: diphosphate (MNXM11) + dUMP (MNXM234) + NH4(+) (MNXM729302) = dCTP (MNXM360) + 2 H2O (WATER)
Mass and charge balanced.
Compounds:
- diphosphate (MNXM11; chebi:33019), HO7P2, charge -3, SMILES [H]OP(=O)([O-])OP(=O)([O-])[O-]
- dUMP (MNXM234; chebi:246422), C9H11N2O8P, charge -2, SMILES O=C1C=CN([C@H]2C[C@H](O)[C@@H](COP(=O)([O-])[O-])O2)C(=O)N1
- NH4(+) (MNXM729302; chebi:28938), H4N, charge 1, SMILES [H][N+]([H])([H])[H]
- dCTP (MNXM360; chebi:61481), C9H12N3O13P3, charge -4, SMILES NC1=NC(=O)N([C@H]2C[C@H](O)[C@@H](COP(=O)([O-])OP(=O)([O-])OP(=O)([O-])[O-])O2)C=C1
- H2O (WATER; mnx:WATER), H2O, charge 0, SMILES [H]O[H]
EC numbers: 3.5.4.30 (dCTP deaminase (dUMP-forming))

The same reaction in each source database:
- KEGG R07307 (dCTP aminohydrolase (dUMP-forming)): dCTP + 2 H2O <=> dUMP + Diphosphate + Ammonia
- MetaCyc 3.5.4.30-RXN: dCTP + 2 H2O => dUMP + diphosphate + ammonium
- Rhea 19205: dCTP + 2 H2O = dUMP + NH4(+) + diphosphate
- SABIO-RK 7649: 2 H2O + dCTP = Diphosphate + NH3 + dUMP
- ModelSEED rxn05059 (dCTP aminohydrolase (dUMP-forming); R07307; dCTP deaminase (dUMP-forming)): 2 H2O + dCTP = PPi + NH3 + H+ + dUMP
- ModelSEED rxn46528: 2 H2O + dCTP = PPi + H+ + dUMP + NH4+
- VMH DCTPAH: 2 Water + dCTP => Ammonium + Diphosphate + dUMP
